MNXR193179: reaction in the MetaNetX namespace

Reaction: 9 S-adenosyl-L-homocysteine + an N-methylated OphMA peptide = an OphMA peptide + 9 S-adenosyl-L-methionine
Not balanced or not checked.

The same reaction in each source database:
- MetaCyc RXN-21501: 9 S-adenosyl-L-methionine + an OphMA peptide => 9 S-adenosyl-L-homocysteine + an N-methylated OphMA peptide + 9 H+
